Organism: Escherichia coli K-12 MG1655
Source: CoryneRegNet 7

Activated targets (8):
Operon starting at b3212
  - gltB (b3212), glutamate synthase subunit GltB: experimental (RegulonDB)
  - gltD (b3213), glutamate synthase subunit GltD: experimental (RegulonDB)
  - gltF (b3214), periplasmic protein GltF: experimental (RegulonDB)
- adiA (b4117), arginine decarboxylase, degradative: experimental (RegulonDB)
Operon starting at b1493
  - gadC (b1492), L-glutamate:4-aminobutyrate antiporter: experimental (RegulonDB)
  - gadB (b1493), glutamate decarboxylase B: experimental (RegulonDB)
Operon starting at b3517
  - gadX (b3516), DNA-binding transcriptional dual regulator GadX: experimental (RegulonDB)
  - gadA (b3517), glutamate decarboxylase A: experimental (RegulonDB)

Regulon: adiY regulon
Regulator gene: b4116, DNA-binding transcriptional activator AdiY
